Sparc
Organism: Mus musculus
Protein name: SPARC

Receptors in cell-cell communication lists:
Eng (Endoglin): listed by ConnectomeDB2025, LIANA mouse consensus; PMID 21708981
A0A0R4IZW4: listed by OmniPath ligrecextra; inhibition; PMID 9692901, 1311092
Fgfr1 (Fibroblast growth factor receptor 1): listed by LIANA mouse consensus
Lrp1 (Prolow-density lipoprotein receptor-related protein 1): listed by ConnectomeDB2025; inferred from the human pair; PMID 36028175
NONE: listed by Yuzwa 2016
Pdgfa (Platelet-derived growth factor subunit A): listed by OmniPath ligrecextra; inhibition; PMID 9692901, 1311092
Pdgfc (Platelet-derived growth factor C): listed by OmniPath ligrecextra; inhibition
Pdgfd (Platelet-derived growth factor D): listed by OmniPath ligrecextra; inhibition
Stab1 (Stabilin-1): listed by ConnectomeDB2025; inferred from the human pair; PMID 16670288
Vcam1 (Vascular cell adhesion protein 1): listed by ConnectomeDB2025; inferred from the human pair; PMID 17178915